Caption: PDC synthesis pathway from vanillic acid in Novosphingobium aromaticivorans. Reactions blocked by gMCS 5,6, and 7 are marked with a red cross. S-AMDHP: S-aminomethyldihydrolipoylprotein; THF: tetrahydrofolate; mTHF: 5,10-methylenetetrahydrofolate; DHP: dihydrolipoylprotein; PCA: protocatechuic acid; DE3M: d-erythro-3-methylmalate; R2MM: R-2-methylmalate; a-KB: alpha-ketobutyrate; G6P: glucose-6-phosphate; F6P: fructose-6-phosphate; F16B: fructose-1,6-biphosphate; DHAP: dihydroxyacetone phosphate; G3P: glyceraldehyde 3-phosphate; 13BG; 1,3-biphosphoglycerate; 3PG: 3-phosphoglycerate; 2PG: 2-phosphoglycerate; PEP: phosphoenolpyruvate
Paper: Obtaining PDC and other high-added value products from lignin by in silico genetic engineering in Novosphingobium aromaticivorans
. Isabel María Fernández, et al. J Integr Bioinform. 2026 Feb 25;22(3). PMC13066346, F3
Pathway figure: PDC synthesis pathway from vanillic acid in Novosphingobium aromaticivorans
